2-ethylidene-1,5-dimethyl-3,3-diphenylpyrrolidine
Homo sapiens, Comparative Toxicogenomics Database, MeSH C010724

Interactions in context:
- Aminoglutethimide inhibits the reaction [CYP19A1 protein affects the chemical synthesis of 2-ethylidene-1,5-dimethyl-3,3-diphenylpyrrolidine] (PMID 15242824)
- CYP19A1 protein affects the chemical synthesis of 2-ethylidene-1,5-dimethyl-3,3-diphenylpyrrolidine (PMID 15242824)
- formestane inhibits the reaction [CYP19A1 protein affects the chemical synthesis of 2-ethylidene-1,5-dimethyl-3,3-diphenylpyrrolidine] (PMID 15242824)
